Functions of 16 differentially expressed genes and corresponding pathways
New insights into the efficient secretion of foreign protein in Bacillus subtilis via Ribo-seq and RNA-seq integrative analyses. Huabiao Miao, et al. BMC Microbiol. 2024;24(NA). PMC11665238, F6

Functions of 16 differentially expressed genes and corresponding pathways. (A) Arginine and proline metabolism; (B) phosphotransferase system; (C) glycolysis/gluconeogenesis; (D) starch and sucrose metabolism; (E) oxidative phosphorylation; (F) nitrogen metabolism; (G) biosynthesis of secondary metabolites; (H) porphyrin metabolism; (I) degradation of aromatic compounds; (J) 2-oxocarboxylic acid metabolism. The expression of differentially expressed genes is represented by a heatmap; each column in the figure represents a sample, and different colours represent different amounts of expression of genes in the sample, with blue representing downregulation and red representing upregulation

Automatic matches of the figure's words to Homo sapiens gene names (unchecked): PROA, PTS, ACSS2, ATP8A2, CIAO3, VIL1
